The modulatory mechanism of ferroptosis inhibitors
Ferroptosis, a Distinct Form of Cell Death, and Research Progress on Its Modulators. Junwei Chen, et al. Pharmaceuticals (Basel). 2025 Dec;18(12). PMC12736151, F10

Schematic illustration of the modulatory mechanism of ferroptosis inhibitors. The diagram summarizes how the discussed small-molecule inhibitors regulate relevant ferroptosis pathways. Compound labels (e.g., Cpd 27) correspond to the numbers assigned in the text, Figure 8 and Figure 9 and Table 2. Created in Biorender. Chen, J. (2025) https://BioRender.com/bjnygmo (accessed on 16 November 2025)

Automatic matches of the figure's words to Homo sapiens gene names (unchecked): PUM3, CPD, HOMER2, NCOA1, NCOA2, NCOA3, SMG1, GABPA, NFE2L2, HMOX1, GPX4, S100A4, ATL1, AIFM2
